Caption: Outline of the glycolytic pathway showing the Rapoport Luebering Cycle. Created with BioRender.com
Paper: 2,3-Diphosphoglycerate: the forgotten metabolic regulator of oxygen affinity. Layal S. Jaafar, et al. Br J Nutr. 2025 Nov 28;134(10). PMC12795640, F1
Pathway figure: Outline of the glycolytic pathway showing the Rapoport Luebering Cycle
